Reaction: UDPglucose:5-(D-galactosyloxy)-L-lysine-procollagen D-glucosyltransferase
KEGG reaction R04491

## Equation
UDP-glucose + 5-(D-Galactosyloxy)-L-lysine-procollagen <=> UDP + 1,2-D-Glucosyl-5-D-(galactosyloxy)-L-lysine-procollagen

## Compounds
  UDP (C00015, C9H14N2O12P2)
  UDP-glucose (C00029, C15H24N2O17P2)
  5-(D-Galactosyloxy)-L-lysine-procollagen (C04487, C13H23N3O8R2)
  1,2-D-Glucosyl-5-D-(galactosyloxy)-L-lysine-procollagen (C04759, C19H33N3O13R2)

## Substrate-product pairs
  UDP / UDP-glucose (RC00005)
  5-(D-Galactosyloxy)-L-lysine-procollagen / 1,2-D-Glucosyl-5-D-(galactosyloxy)-L-lysine-procollagen (RC00049)

## Pathways
  Other types of O-glycan biosynthesis (map00514)

## Enzymes
  procollagen glucosyltransferase (EC 2.4.1.66)

## Orthologs
  lysyl hydroxylase/galactosyltransferase/glucosyltransferase (PLOD3, K13646): human PLOD3

## Cross-references
  RHEA: 12579
